A KEGG ortholog group

[Diseases]
* Congenital myasthenic syndrome (H00770)

[Functional classification]
* KEGG Orthology (KO) > Brite Hierarchies > Protein families: signaling and cellular processes > Glycosaminoglycan binding proteins
* Glycosaminoglycan binding proteins > Heparan sulfate / Heparin > Extracellular matrix molecules

Name of this ortholog: acetylcholinesterase collagenic tail peptide
KEGG ortholog K26586
Symbol: COLQ

[Genes in model organisms]
* Homo sapiens (human): COLQ
* Mus musculus (house mouse): Colq
* Rattus norvegicus (rat): Colq
* Danio rerio (zebrafish): wu:fc38h03, colq

[Cross-references]
* GO: 0005201 0008201

[References]
* Donger C et al. Mutation in the human acetylcholinesterase-associated collagen gene, COLQ, is responsible for congenital myasthenic syndrome with end-plate  acetylcholinesterase deficiency (Type Ic). Am J Hum Genet 63:967-75 (1998) PMID:9758617
